SBML model, repository matthiaskoenig/sbmlutils: mouse_ORN_whole_cell_ModelDB.ode

XPP model
This model was converted from XPP ode format to SBML using sbmlutils-0.1.5a6.
#D.P.Dougherty 2010 #Spiking model of mouse ORN #This is a multi-scale extension of the model in Dougherty et al 2005. PNAS 102(30):10415-10420 #which includes cilium, dendrite, and soma compartments. # #The XPP file is configured to demonstrate a dual-pulse stimulation protocol #with whole cell suction pipette recording showing the slow transduction #current and fast action potentials generated. #
#Alphabetically sorted listing of all model parameters (descriptions given below).
param cap=0.0035 param cc1lin=0.6362 param cc2=20.9869 param ck1lin=10.3615 param ck2=0.5833 param clmax=0.8294 param cnmax=3.6417 param ef=7.9725 param gl=15.4267 param hmc1=1.5965 param hmc2=7.6415 param inf=1.4654 param inhmax=0.98 param k1=2.2748 param k2lin=42.0896 param kI=16.5304 param kinh=1.3875 param kinhcng=0.2242 param n1=5.6384 param n2=3.4161 param ninh=0.4067 param ninhcng=0.6306 param pd=15.4669 param r1=9.4574 param r2=12.5485 param smax=63.0987 param vcl=-7.3248 param vcng=0.4641 param vl=-69.6653
#Spiking aspect of the model -- dendrite and soma parameters. param ge1=70.244 param ge2=20.245 param tau_soma=6100 param epsilon=0.09 param beta=0.092 param beta_cap=0.95 param cap_max=400.5 param cap_off=-75 param gamma=43.92 param VSspike=-58.23 param VSamp=14.36 param vd=0.05
#Parameters descriptions with their units. # #cap #Capacitance of ORN ciliary membrane# nF #cc1lin #Rate at which Ca2+ associates with CaM to form CaCaM # s^-1 #cc2 #Rate at which CaCaM dissociates to Ca2+ and CaM # s^-1 #ck1lin #Rate at which CaCaM activates CaMK # s^-1 #ck2 #Rate at which active CaMK deactivates # s^-1 #clmax #Maximal conductance of ANO2 Cl(Ca) channels # nS #cnmax #Maximal conductance of CNG channels # nS #ef #Maximum calcium efflux (assumed sodium & potassium independent) #s^-1 #gl #Maximum leak (generic) conductance # nS #hmc1 #Concentration of cAMP needed to achieve half-maximal activation (K1/2) of the CNG channel # uM #hmc2 #Concentration of Ca2+ needed to achieve half-maximal activation (K1/2) of the Cl(Ca) channel| # uM #inf #Net calcium inward flux via CNG channel # uM*pC^-1 #inhmax #Maximum inhibition of CNG by CaCAM # unitless #k1 #Receptor affinity for ligand # (um*s)^-1 #k2lin #Rate of G-protein activation per bound receptor complex # s^-1 #kinh #Concentration of aCaMK needed for half-maximal inhibition (IC50) of cAMP production # uM #kinhcng #Concentration of CaCaM needed for half-maximal inhibition of the CNG channel # uM #n1 #Hill coefficient of the CNG channel activation function # unitless #n2 #Hill coefficient of the Cl(Ca) channel activation function # unitless #ninh #Steepness of the decreasing sigmoid representing aCaMK-mediated inhibition of cAMP synthesis # unitless #ninhcng #Steepness of the sigmoid inhcng representing inhibition of CNG channel by CaCaM # unitless #pd #Rate at which a cAMP molecule is degraded by phosphodiesterase # s^-1 #r1 #Rate of unbinding of odorant from receptor # s^-1 #r2 #Rate at which a G-protein becomes deactivate rate # s^-1 #smax #Maximal (uninhibited) rate of cAMP production by adenylyl cyclase per active G-protein # uM*s^-1 #vcl #Reversal potential of Cl(Ca) channels # mV #vcng #Reversal potential of CNG channels # mV #vl #Effective reversal potential for leak current # mV #ge1 #Coupling strength between cilia and dendrite compartments # s^-1 #ge2 #Coupling strength between dendrite and soma compartments # mV^-1 #tau_soma #Relative time scale of soma to cilia dynamics #s^-1 #epsilon #Relative time scale of Na and K channel dynamics to voltage dynamics in soma #Unitless #beta #Sharpness of Na and K channel response to voltage # mV #beta_cap #Sharpness of soma capacitance dependence on voltage # mV #cap_max #Maximum soma capacitance # nF #cap_off #Voltage at which soma capacitance is half maximal #mV #gamma #Na and K channel activation rate (sets height of channel manifold) #unitless #VSspike #Reference voltage for action potentials by soma # mV #VSamp #Sharpness of soma voltage response #mV #vd #Diffusive dendritic voltage leak/loss. #s^-1
#Now parameters related to the experimental design:
#Micromolar concentration of odorant at full concentration #Feel free to play with this!!
param ostim=100
#hv defines a heaviside-like pulse but with adjustable steepness parameter. #Use this to describe a "smeared" square wave odorant plume reaching the neuron. #Sharpness of odorant plume param SHARPNESS=0.0001 hv(x,s)=1/(1+exp(-x/s)) #Pulse comes on for 1s at t=1 then on again for 1s at t=5. PULSE(t)=(hv(t-1,SHARPNESS) - hv(t-2,SHARPNESS) + (hv(t-5,SHARPNESS) - hv(t-6,SHARPNESS))) OD(t) = ostim*PULSE(t)
#The vertebrate ORN model has 3 compartments i) Cilia, ii) Dendrite, and iii) Soma. #### Cilia Compartment #### dbLR/dt = k1*OD(t)*(1-bLR)-r1*bLR daG/dt = k2lin*bLR*(1-aG) - r2*aG dcAMP/dt = (aG*smax)/(1 + ((CAMK/kinh)^ninh)) - pd*cAMP dCa/dt = inf*Icng(cAMP,Vcilia) - ef*Ca + (-cc1lin*Ca + cc2*CaCAM) dCaCAM/dt = cc1lin*Ca - cc2*CaCAM dCAMK/dt = ck1lin*CaCAM - ck2*CAMK dVcilia/dt = (1/cap)*(Icng(cAMP,Vcilia) + Icacl(Ca,Vcilia) + Il(Vcilia))
#### Dendrite Compartment #### dVdend/dt = ge1*(Vcilia-Vdend) - vd*Vdend
#### Soma Compartment #### dVsoma/dt = VOLTAGE(V(Vsoma),Vcilia,Vdend) dNaKXsoma/dt = tau_soma*(epsilon*(gamma*(1+tanh(V(Vsoma)/beta))-NaKXsoma))
Input(x,y) = ge2*(x-y) V(x) = (x-VSspike)/(0.5*VSamp) VOLTAGE(x,y,z) = tau_soma*(3*x - x^3 + 2 - NaKXsoma + Input(y,z))
inhcng(CaCAM) = 1+(inhmax-1)*((CaCAM^ninhcng)/(CaCAM^ninhcng + kinhcng^ninhcng))
#Current models: Icng(cAMP,Vcilia) = ((cnmax*cAMP^n1)/(cAMP^n1 + (inhcng(CaCAM)*hmc1)^n1))*(vcng-Vcilia) Icacl(Ca,Vcilia) = ((clmax*Ca^n2)/(Ca^n2 + hmc2^n2))*(vcl-Vcilia) Il(Vcilia) = gl*(vl-Vcilia) cap_soma(Vcilia) = cap_max*(1+tanh((cap_off-Vcilia)/beta_cap)) Isoma(x,y,z) = cap_soma(Vcilia)*VOLTAGE(x,y,z)
#These auxilliary functions simply model what is actually measured by suction pipette recording #from whole cell.
aux Icilia=-(Icng(cAMP,Vcilia) + Icacl(Ca,Vcilia)) aux WholeCell=Isoma(V(Vsoma),Vcilia,Vdend) -(Icng(cAMP,Vcilia) + Icacl(Ca,Vcilia)) aux Odorant=100*PULSE(t) #The number 100 is used above simply to give the odorant pulses a nice magnitude when plotted in the #same axes as the currrents. Unfortunately XPP does not have real double y-axis plots. #Anyway, at least you can see the odorant pulses now!
#Initial conditions. Note that we actually run the model to steady-state in the absence #of odorant for 1s before simulation of the experiment. See T0 option below. #
init bLR=1.e-8 init aG=1.e-8 init cAMP=1.e-8 init Ca=1.e-8 init CaCAM=1.e-8 init CAMK=1.e-8 init Vcilia=vl init Vdend=vl init Vsoma=vl init NaKXsoma=3.e-8
@ BUT=RunModel:ig,BUT=FitAxes:wf,MAXSTOR=2000000,T0=-1,TOTAL=8.0,BOUND=1000000 @ meth=cvode,TOL=1e-5,ATOL=1e-5,T0=-1,DT=0.00001,DTMIN=0.0001,DTMAX=0.001 @ XLO=0,XHI=8,YLO=-250,YHI=150 @ NPLOT=2,YP=WholeCell,YP2=Odorant
done
This file has been produced by sbmlutils.
Copyright © 2017 Matthias Koenig
Redistribution and use of any part of this model, with or without modification, are permitted provided that the following conditions are met:
Redistributions of this SBML file must retain the above copyright notice, this list of conditions and the following disclaimer.
Redistributions in a different form must reproduce the above copyright notice, this list of conditions and the following disclaimer in the documentation and/or other materials provided with the distribution.


Rules and equations
- d(blr)/dt = k1 * od(t, ostim, sharpness) * (1 - blr) - r1 * blr
- d(ag)/dt = k2lin * blr * (1 - ag) - r2 * ag
- d(camp)/dt = ag * smax / (1 + (camk / kinh)^ninh) - pd * camp
- d(ca)/dt = inf * icng(camp, vcilia, cacam, cnmax, hmc1, inhmax, kinhcng, n1, ninhcng, vcng) - ef * ca + (-cc1lin) * ca + cc2 * cacam
- d(cacam)/dt = cc1lin * ca - cc2 * cacam
- d(camk)/dt = ck1lin * cacam - ck2 * camk
- d(vcilia)/dt = 1 / cap * (icng(camp, vcilia, cacam, cnmax, hmc1, inhmax, kinhcng, n1, ninhcng, vcng) + icacl(ca, vcilia, clmax, hmc2, n2, vcl) + il(vcilia, gl, vl))
- d(vdend)/dt = ge1 * (vcilia - vdend) - vd * vdend
- d(vsoma)/dt = voltage(v(vsoma, vsamp, vsspike), vcilia, vdend, ge2, nakxsoma, tau_soma)
- d(nakxsoma)/dt = tau_soma * epsilon * (gamma * (1 + tanh(v(vsoma, vsamp, vsspike) / beta)) - nakxsoma)
- icilia = -(icng(camp, vcilia, cacam, cnmax, hmc1, inhmax, kinhcng, n1, ninhcng, vcng) + icacl(ca, vcilia, clmax, hmc2, n2, vcl))
- wholecell = isoma(v(vsoma, vsamp, vsspike), vcilia, vdend, beta_cap, cap_max, cap_off, ge2, nakxsoma, tau_soma, vcilia) - (icng(camp, vcilia, cacam, cnmax, hmc1, inhmax, kinhcng, n1, ninhcng, vcng) + icacl(ca, vcilia, clmax, hmc2, n2, vcl))
- odorant = 100 * pulse(t, sharpness)
- t = time

Functions
- max(x, y) = {x if x > y; otherwise y}
- min(x, y) = {x if x < y; otherwise y}
- heav(x) = {0 if x < 0; 0.5 if x = 0; 1 if x > 0; otherwise 0}
- mod(x, y) = {x - y * ceiling(x / y) if x < 0 xor y < 0; otherwise x - y * floor(x / y)}
- hv(x, s) = 1 / (1 + exp((-x) / s))
- pulse(t, sharpness) = hv(t - 1, sharpness) - hv(t - 2, sharpness) + hv(t - 5, sharpness) - hv(t - 6, sharpness)
- od(t, ostim, sharpness) = ostim * pulse(t, sharpness)
- input(x, y, ge2) = ge2 * (x - y)
- v(x, vsamp, vsspike) = (x - vsspike) / (0.5 * vsamp)
- voltage(x, y, z, ge2, nakxsoma, tau_soma) = tau_soma * (3 * x - x^3 + 2 - nakxsoma + input(y, z, ge2))
- inhcng(cacam, inhmax, kinhcng, ninhcng) = 1 + (inhmax - 1) * cacam^ninhcng / (cacam^ninhcng + kinhcng^ninhcng)
- icng(camp, vcilia, cacam, cnmax, hmc1, inhmax, kinhcng, n1, ninhcng, vcng) = cnmax * camp^n1 / (camp^n1 + (inhcng(cacam, ninhcng, inhmax, kinhcng) * hmc1)^n1) * (vcng - vcilia)
- icacl(ca, vcilia, clmax, hmc2, n2, vcl) = clmax * ca^n2 / (ca^n2 + hmc2^n2) * (vcl - vcilia)
- il(vcilia, gl, vl) = gl * (vl - vcilia)
- cap_soma(vcilia, beta_cap, cap_max, cap_off) = cap_max * (1 + tanh((cap_off - vcilia) / beta_cap))
- isoma(x, y, z, beta_cap, cap_max, cap_off, ge2, nakxsoma, tau_soma, vcilia) = cap_soma(vcilia, cap_max, cap_off, beta_cap) * voltage(x, y, z, ge2, nakxsoma, tau_soma)

Parameters
cap (cap = 0.0035) = 0.0035; cc1lin (cc1lin = 0.6362) = 0.6362; cc2 (cc2 = 20.9869) = 20.9869; ck1lin (ck1lin = 10.3615) = 10.3615; ck2 (ck2 = 0.5833) = 0.5833; clmax (clmax = 0.8294) = 0.8294; cnmax (cnmax = 3.6417) = 3.6417; ef (ef = 7.9725) = 7.9725; gl (gl = 15.4267) = 15.4267; hmc1 (hmc1 = 1.5965) = 1.5965; hmc2 (hmc2 = 7.6415) = 7.6415; inf (inf = 1.4654) = 1.4654
inhmax (inhmax = 0.98) = 0.98; k1 (k1 = 2.2748) = 2.2748; k2lin (k2lin = 42.0896) = 42.0896; ki (ki = 16.5304) = 16.5304; kinh (kinh = 1.3875) = 1.3875; kinhcng (kinhcng = 0.2242) = 0.2242; n1 (n1 = 5.6384) = 5.6384; n2 (n2 = 3.4161) = 3.4161; ninh (ninh = 0.4067) = 0.4067; ninhcng (ninhcng = 0.6306) = 0.6306; pd (pd = 15.4669) = 15.4669; r1 (r1 = 9.4574) = 9.4574
r2 (r2 = 12.5485) = 12.5485; smax (smax = 63.0987) = 63.0987; vcl (vcl = -7.3248) = -7.3248; vcng (vcng = 0.4641) = 0.4641; vl (vl = -69.6653) = -69.6653; ge1 (ge1 = 70.244) = 70.244; ge2 (ge2 = 20.245) = 20.245; tau_soma (tau_soma = 6100) = 6100; epsilon (epsilon = 0.09) = 0.09; beta (beta = 0.092) = 0.092; beta_cap (beta_cap = 0.95) = 0.95; cap_max (cap_max = 400.5) = 400.5
cap_off (cap_off = -75) = -75; gamma (gamma = 43.92) = 43.92; vsspike (vsspike = -58.23) = -58.23; vsamp (vsamp = 14.36) = 14.36; vd (vd = 0.05) = 0.05; ostim (ostim = 100) = 100; sharpness (sharpness = 0.0001) = 0.0001; blr (blr = 1.e-8) = 1e-08; ag (ag = 1.e-8) = 1e-08; camp (camp = 1.e-8) = 1e-08; ca (ca = 1.e-8) = 1e-08; cacam (cacam = 1.e-8) = 1e-08
camk (camk = 1.e-8) = 1e-08; vcilia = 0; vdend = 0; vsoma = 0; nakxsoma (nakxsoma = 3.e-8) = 3e-08

Initial assignments
- vcilia = vl
- vdend = vl
- vsoma = vl